Left side:
- (R)-mevalonate: CHEBI:36464; formula C6H11O4, charge -1; SMILES C[C@@](O)(CCO)CC(=O)[O-]
- NAD(+) [NAD(1−)]: CHEBI:57540; formula C21H26N7O14P2, charge -1; SMILES NC(=O)c1ccc[n+]([C@@H]2O[C@H](COP(=O)([O-])OP(=O)([O-])OC[C@H]3O[C@@H](n4cnc5c(N)ncnc54)[C@H](O)[C@@H]3O)[C@@H](O)[C@H]2O)c1
Right side:
- (R)-mevaldate: CHEBI:195523; formula C6H9O4, charge -1; SMILES C[C@@](O)(CC=O)CC(=O)[O-]
- NADH [NADH(2−)]: CHEBI:57945; formula C21H27N7O14P2, charge -2; SMILES NC(=O)C1=CN([C@@H]2O[C@H](COP(=O)([O-])OP(=O)([O-])OC[C@H]3O[C@@H](n4cnc5c(N)ncnc54)[C@H](O)[C@@H]3O)[C@@H](O)[C@H]2O)C=CC1
- H(+) [hydron]: CHEBI:15378; formula H, charge 1; SMILES [H+]
Reaction SMILES (left to right): C[C@@](O)(CCO)CC(=O)[O-].NC(=O)C1=CC=C[N+]([C@@H]2O[C@H](COP(=O)([O-])OP(=O)([O-])OC[C@H]3O[C@@H](N4C=NC5=C4N=CN=C5N)[C@H](O)[C@@H]3O)[C@@H](O)[C@H]2O)=C1>>C[C@@](O)(CC=O)CC(=O)[O-].NC(=O)C1=CN([C@@H]2O[C@H](COP(=O)([O-])OP(=O)([O-])OC[C@H]3O[C@@H](N4C=NC5=C4N=CN=C5N)[C@H](O)[C@@H]3O)[C@@H](O)[C@H]2O)C=CC1.[H+]
Status: approved, chemically balanced.

Literature: PMID:4463942, PMID:13747804

These participants make up RHEA:13221: (R)-mevalonate + NAD(+) = (R)-mevaldate + NADH + H(+)
Gene Ontology function: GO:0004022 alcohol dehydrogenase (NAD+) activity
Cross-references: MetaCyc MEVALDATE-REDUCTASE-RXN; KEGG R02246
Specific form of: a primary alcohol + NAD(+) = an aldehyde + NADH + H(+) (RHEA:10736)
